Organism: Homo sapiens

Regulation collected from pathway and interaction resources:
1. E2F4 (Transcription factor E2F4) regulates transcription of [this gene product] [HTRIdb; PMID 17531812]
2. FOXP3 (Forkhead box protein P3) regulates transcription of [this gene product] [HTRIdb; PMID 20554955]
3. Binding partners, no direction known: RGS2 [HPRD, Lit-BM-17, SPIKE; PMID 16169070, 21900206, 17145710]

Intercellular roles and location: intracellular

Target: WDR74
Identifier: Q6RFH5
Protein name: WD repeat-containing protein 74